Cdh17 (MGI:MGI:1095414)
Organism: Mus musculus
Type: Gene Ontology causal activity model

Annotated activities:
- Cdh17 acts causally upstream of or within oligopeptide transport [direct assay: PMID 8153632]
- Cdh17 acts causally upstream of or within homophilic cell-cell adhesion [direct assay: PMID 10906147]
- Cdh17 acts causally upstream of or within calcium-dependent cell-cell adhesion [direct assay: PMID 10906147]
- Cdh17 has protein binding; input Igll1 [physical interaction: PMID 10906147]
- Cdh17 has proton-dependent oligopeptide secondary active transmembrane transporter activity [direct assay: PMID 8153632]
Other statements:
- Cdh17 (located in plasma membrane) [author statement supported by traceable reference: PMID 10906147]
- Cdh17 (located in plasma membrane) [direct assay: PMID 15023525]